MC1R: pathway-derived functional interactions
Reactome functional interaction network. Organism: Homo sapiens.

- MC1R acts on [activation] CREB1.
- MC1R is acted on by [catalysis, same complex, shared input] GNAS, GNB1, GNG2.
- MC1R is acted on by [catalysis, shared input] ADORA2B.
- MC1R is acted on by [expression control] REST, TCF7L2, USF1.
- MC1R is functionally linked, without direction, to [same complex, shared input] POMC.